4-farnesyl-3,5-dihydroxy-6-methylphthalide (cpd39296) in ModelSEED biochemistry

formula C24H32O4, charge 0; SMILES CC(C)=CCC/C(C)=C/CC/C(C)=C/Cc1c(O)c(C)c2c(c1O)C(=O)OC2; InChIKey HKULYCOWDDIJCV-JTCWOHKRSA-N

ChEBI 167386

Formed in:
- Farnesyldiphosphate + 5,7-dihydroxy-4-methylphthalide => PPi + 4-farnesyl-3,5-dihydroxy-6-methylphthalide (rxn56140)
Consumed in:
- 2 O2 + H+ + Donor-H2 + 4-farnesyl-3,5-dihydroxy-6-methylphthalide <=> H2O + Acetone + Sulfur-Acceptors + (4E,8E)-10-(4,6-dihydroxy-7-methyl-3-oxo-1,3-dihydro-2-benzofuran-5-yl)-4,8-dimethyldeca-4,8-dienoate (rxn56143)